MNXR133434: spermine oxidase

Reaction: alpha-methylspermidine + H2O2 + 3-aminopropanal = alpha-methylspermine + H(+) + O2 + H2O
Mass and charge balanced.
Compounds:
- alpha-methylspermidine (MNXM166972; sabiorkM:22843), C8H21N3, charge 0, SMILES CC(N)CCNCCCCN
- H2O2 (MNXM732620; chebi:16240), H2O2, charge 0, SMILES [H]OO[H]
- 3-aminopropanal (MNXM736082; chebi:58374), C3H8NO, charge 1, SMILES [NH3+]CCC=O
- alpha-methylspermine (MNXM166973; sabiorkM:22842), C11H28N4, charge 0, SMILES CC(N)CCNCCCCNCCCN
- H(+) (MNXM1; mnx:PROTON), H, charge 1, SMILES [H+]
- O2 (MNXM735438; chebi:15379), O2, charge 0, SMILES O=O
- H2O (WATER; mnx:WATER), H2O, charge 0, SMILES [H]O[H]
EC numbers: 1.5.3; 1.5.3.16 (spermine oxidase)

The same reaction in each source database:
- SABIO-RK 7725: H2O + O2 + alpha-methylspermine = H2O2 + 3-Aminopropanal + alpha-methylspermidine
